Organism: Nostoc sp. (strain PCC 7120 / SAG 25.82 / UTEX 2576)

Sub-pathway: D-alanine from L-alanine
Step 1 of 1: Alanine racemase, gene alr (alr2458), UniProt Q8YU96, EC 5.1.1.1
  L-alanine = D-alanine [RHEA:20249]
  Cofactors: pyridoxal 5'-phosphate
  Evidence for the pathway: by sequence model

Pathway: D-alanine biosynthesis (amino-acid biosynthesis) in Nostoc sp. (strain PCC 7120 / SAG 25.82 / UTEX 2576).
